# Patiromer sorbitex calcium (JAN/USAN)
KEGG drug D11037
Also called: Veltassa (TN)

Properties:
Formula: [((C3H2FO2)2.Ca)x. (C8H14)z. (C10H10)y. (C6H14O6)w]n

Efficacy:
Antihyperkalemic

Classification:
Anatomical Therapeutic Chemical (ATC) classification > V VARIOUS > V03 ALL OTHER THERAPEUTIC PRODUCTS > V03A ALL OTHER THERAPEUTIC PRODUCTS > V03AE Drugs for treatment of hyperkalemia and hyperphosphatemia > V03AE09 Patiromer calcium
USP drug classification > Electrolytes/Minerals/Metals/Vitamins > Potassium Binders > Patiromer Sorbitex
Therapeutic category of drugs in Japan > 2  Agents affecting individual organs > 21  Cardiovascular agents > 219  Miscellaneous > 2190  Miscellaneous
New drug approvals in the USA [br08319.html] > New molecular entities and new therapeutic biological products
New drug approvals in Europe [br08329.html] > European public assessment reports (EPAR) authorised medicine
New drug approvals in Japan [br08318.html] > Drugs with new active ingredients
New drug approvals in the USA, Europe and Japan [br08328.html] > Approval dates by FDA, EMA and PMDA

Comment:
cation exchange polymer
Treatment of hyperkalemia
Therapeutic category: 2190
ATC code: V03AE09
Chemical structure group: DG02805
Product (DG02805): D11037<JP/US>

Cross-references:
CAS: 1415477-49-4
PubChem: 350078356
